lipoate biosynthesis and incorporation III (Bacillus) (MetaCyc pathway; reactions matched in BKMS-react)

1. [glycine-cleavage complex H protein] N6-octanoyl-L-lysine + [lipoyl-carrier protein]-L-lysine = [glycine cleavage system lipoyl-carrier protein]-L-lysine + [lipoyl-carrier protein] N6-octanoyl-L-lysine
   enzyme: octanoyl-[GcvH]:protein N-octanoyltransferase (EC 2.3.1.204) [Bacillus subtilis subsp. subtilis str. 168 lipL]
   note: natural substrates, protein
   ids: MetaCyc RXN-13036
2. octanoyl-[acp] + [glycine cleavage system lipoyl-carrier protein]-L-lysine = [glycine-cleavage complex H protein] N6-octanoyl-L-lysine + soluble [acyl-carrier protein] + H+
   enzyme: lipoyl(octanoyl) transferase (EC 2.3.1.181) [Homo sapiens LIPT2; Mus musculus Lipt2; Saccharomyces cerevisiae S288C LIP2; Escherichia coli K-12 lipB; Arabidopsis thaliana LIP2P2, LIP2, LIP2P; Bacillus subtilis subsp. subtilis str. 168 lipM]
   note: natural substrates, generic, protein
   ids: MetaCyc RXN-13037
3. S-adenosyl-L-methionine + [lipoyl-carrier protein] N6-octanoyl-L-lysine + [Fe-S] cluster scaffold protein carrying a [4Fe-4S]+2 cluster + H+ + reduced ferredoxin [iron-sulfur] cluster = [lipoyl-carrier protein]-N6-[(R)-dihydrolipoyl]-L-lysine + 5'-deoxyadenosine + L-methionine + [Fe-S] cluster scaffold protein + S2- + Fe2+ + oxidized ferredoxin [iron-sulfur] cluster
   enzyme: lipoyl synthase (EC 2.8.1.8) [Homo sapiens LIAS; Mus musculus Lias; Saccharomyces cerevisiae S288C LIP5; Escherichia coli K-12 lipA; Arabidopsis thaliana LIP1, LIP1P; Bacillus subtilis subsp. subtilis str. 168 lipA]
   note: natural substrates, generic, protein
   ids: MetaCyc RXN0-949
Gene names in square brackets are Swiss-Prot proteins with that EC number.